CRS5 (SGD:S000005557)
Organism: Saccharomyces cerevisiae S288C
Type: Gene Ontology causal activity model

Annotated activities:
- CRS5 has copper ion binding [direct assay: PMID 17163970]
- CRS5 acts in response to metal ion [mutant phenotype: PMID 17163970]
- CRS5 has zinc ion binding [automatically integrated combinatorial: PMID 30358795]
Other statements:
- CRS5 (located in cytoplasm) [direct assay: PMID 7929222]